Dopamine-based biosynthetic pathway produces decarboxylated betalains in Chenopodium quinoa
A dopamine-based biosynthetic pathway produces decarboxylated betalains in Chenopodium quinoa. Paula Henarejos-Escudero, et al. Plant Physiol. 2021 Jul;186(3):1473-1486. PMC8260129, F9

Scheme for the biosynthetic pathway of traditional betaxanthins and decarboxy-betaxanthins in plants, derived from l-DOPA and dopamine, respectively.
